Gibberellin A12 aldehyde <=> Gibberellin A53 aldehyde
KEGG reaction R06328

## Equation
Gibberellin A12 aldehyde <=> Gibberellin A53 aldehyde

## Compounds
  Gibberellin A12 aldehyde (C06093, C20H28O3)
  Gibberellin A53 aldehyde (C11905, C20H28O4)

## Substrate-product pairs
  Gibberellin A12 aldehyde / Gibberellin A53 aldehyde (RC01581)

## Pathways
  Diterpenoid biosynthesis (map00904)

## Comment
  unclear reaction
